Pathway figure: Molecular mechanisms of cardioprotection provoked by netrin-1 and netrin-1-derived small peptides
Paper: Potential therapeutics for myocardial ischemia-reperfusion injury. Focus on “Induction of cardioprotection by small netrin-1-derived peptides”. Mei-Zhen Cui. Am J Physiol Cell Physiol. 2015 Jul 15;309(2):C97-C99. PMC4504941, F1
Candidate Homo sapiens genes, from OCR of the figure and alias matching: DCC, SIAH1, SIAH2

Caption: Molecular mechanisms of cardioprotection provoked by netrin-1 and netrin-1-derived small peptides. Netrin-1 or netrin-1-derived small peptides interact with their receptor DCC, leading to activation of ERK1/2 and eNOS, which increases production of NO, resulting in cardioprotection. NO downregulates SIAH, an E3 ligase for DCC, leading to reduced degradation of DCC by inhibition of the ubiquitin-proteasome pathway. This positive feedback mechanism augments cardioprotective signaling of netrin-1 and netrin-1-derived peptides by accumulation of the DCC receptor. At the same time, NO induced by netrin-1 or netrin-1-derived peptides also attenuates I/R injury by downregulation of NOX4, resulting in prevention of NOX4-dependent eNOS uncoupling and preservation of mitochondrial function, all of which contribute to cardioprotection. Cardioprotective pathways are highlighted in blue and myocardial ischemia-stress pathways in red.
